Causal activity model. Organism: Danio rerio.

1. activity of fabp2 [mutant phenotype: PMID 31950220]
   is causally upstream of or within triglyceride homeostasis [mutant phenotype: PMID 31950220]

2. activity of fabp2 [mutant phenotype: PMID 31950220]
   is causally upstream of or within cholesterol homeostasis [mutant phenotype: PMID 31950220]

Gene products: fabp2

Model: fabp2 cholesterol and triglyceride pathways